MNXR144702: stearoyl-UDP-glucosyltransferase (diglucosyl)

Reaction: UDP (MNXM1102128) + Diglucosyl-1,2 distearoylglycerol (MNXM6248) = UDP-alpha-D-glucose (MNXM1364019) + Monoglucosyl-1,2 distearoylglycerol (MNXM7543)
Not balanced or not checked.

The same reaction in each source database:
- ModelSEED rxn10273 (stearoyl-UDP-glucosyltransferase (diglucosyl)): UDP-glucose + Monoglucosyl-1,2 distearoylglycerol = UDP + Diglucosyl-1,2 distearoylglycerol
